Rienksma2014 - Genome-scale constraint-based metabolic model of M.tuberculosis (BioModels MODEL1411110000): Inositol phosphate metabolism
Organism: Mycobacterium tuberculosis
3 reactions and 5 genes.

- D-Glucose 6-phosphate <-> 1D-myo-Inositol 3-phosphate in the cytoplasm. R07324 (EC 5.5.1.4), encoded by Rv0046c.
- UDP-N-acetyl-D-glucosamine + 1D-myo-Inositol 3-phosphate -> UDP + 1-O-(2-Acetamido-2-deoxy-alpha-D-glucopyranosyl)-1D-myo-inositol 3-phosphate in the cytoplasm. R09634 (EC 2.4.1.250), encoded by Rv0486.
- Water + 1D-myo-Inositol 3-phosphate -> Orthophosphate + myo-Inositol in the cytoplasm. R01187 (EC 3.1.3.25), encoded by Rv1604 or Rv2131c or Rv2701c.

Genes: Rv0486, Rv0046c, Rv1604, Rv2131c, Rv2701c